A KEGG ortholog group

[Functional classification]
* KEGG Orthology (KO) > Not Included in Pathway or Brite > Unclassified: genetic information processing > Replication and repair

This ortholog is phage terminase large subunit.
KEGG ortholog K06909
Symbol: xtmB

[Genes in model organisms]
* Bacillus subtilis subsp. subtilis 168: xtmB, yqaT

[Cross-references]
* COG: COG1783
